MNXR147278: Acyl-CoA:2-acylglycerol O-acyltransferase

Reaction: CoA (MNXM727276) + 1,2-Diacyl-sn-glycerol (MNXM738571) = Acyl-CoA (MNXM729261) + 2-Glyceride (MNXM734333)
Not balanced or not checked.
EC numbers: 2.3.1.22 (2-acylglycerol O-acyltransferase)

The same reaction in each source database:
- ModelSEED rxn05989 (Acyl-CoA:2-acylglycerol O-acyltransferase; R01368): 2-Glyceride + Acyl-CoA = CoA + 1,2-Diacyl-sn-glycerol
